Equation: ferruginol + reduced [NADPH--hemoprotein reductase] + O2 = 11-hydroxyferruginol + oxidized [NADPH--hemoprotein reductase] + H2O + H(+)
Left side:
- ferruginol: CHEBI:78274; formula C20H30O, charge 0; SMILES CC(C)c1cc2c(cc1O)[C@@]1(C)CCCC(C)(C)[C@@H]1CC2
- reduced [NADPH--hemoprotein reductase]: GENERIC:11964; reactive part FMNH2 (CHEBI:57618)
- O2 [dioxygen]: CHEBI:15379; formula O2, charge 0; SMILES O=O
Right side:
- 11-hydroxyferruginol: CHEBI:138942; formula C20H30O2, charge 0; SMILES CC(C)c1cc2c(c(O)c1O)[C@@]1(C)CCCC(C)(C)[C@@H]1CC2
- oxidized [NADPH--hemoprotein reductase]: GENERIC:11965; reactive part FMN (CHEBI:58210)
- H2O [water]: CHEBI:15377; formula H2O, charge 0; SMILES O
- H(+) [hydron]: CHEBI:15378; formula H, charge 1; SMILES [H+]
Reaction SMILES (left to right): [H][C@@]12CCC3=C(/C=C(O)\C(C(C)C)=C/3)[C@@]1(C)CCCC2(C)C.CC1=C(C)C=C2C(=C1)NC1=C(NC(=O)NC1=O)N2C[C@H](O)[C@H](O)[C@H](O)COP(=O)([O-])[O-].O=O>>[H][C@@]12CCC3=C(/C(O)=C(O)\C(C(C)C)=C/3)[C@@]1(C)CCCC2(C)C.CC1=C(C)C=C2C(=C1)/N=C1/C(=O)[N-]C(=O)N=C1N2C[C@H](O)[C@H](O)[C@H](O)COP(=O)([O-])[O-].[H]O[H].[H+]
Status: approved, chemically balanced.

Enzymes curated in Swiss-Prot (4 proteins, 4 organisms):
- Salvia fruticosa (Greek sage): CYP76AH24 (A0A0C5QRZ2; physiological direction left-to-right; experimental; PMID:27703160)
- Salvia miltiorrhiza (Chinese sage): CYP76AH3 (A0A0Y0GRS3; physiological direction left-to-right; experimental; PMID:26682704)
- Salvia rosmarinus (Rosemary) (Rosmarinus officinalis): CYP76AH22 (A0A0C5Q4Y6; physiological direction left-to-right; experimental; PMID:27703160)
- Salvia pomifera (Apple sage): CYP76AH24 (A0A0S1TP26; physiological direction left-to-right; by similarity)

Literature: PMID:26682704, PMID:26976595, PMID:27703160

Enzyme classification: EC 1.14.14.60, ferruginol monooxygenase
Cross-references: MetaCyc RXN-18880; KEGG R11951
Rhea entry RHEA:55428.
